IAOx N-oxide (cpd17395) in ModelSEED biochemistry

formula C10H10N2O2, charge 0; SMILES O=[N+]([O-])CCc1c[nH]c2ccccc12; InChIKey WPXDYLYFORNDRP-UHFFFAOYSA-N

Synonyms: 1-aci-nitro-2-(1H-indol-3-yl)ethane; Indole-3-acetaldoxime N-oxide; [2-(1H-indol-3-yl)ethylidene]azinic acid; indole-3-acetaldoxime N-oxide

KEGG C17204; ChEBI 136445

Formed in:
- NADPH + O2 + H+ + 3-Indoleacetaldoxime <=> H2O + NADP + IAOx N-oxide (rxn14107, EC 1.14.-.-)
- O2 + 3-Indoleacetaldoxime + reduced [NADPH--hemoprotein reductase] <=> H2O + H+ + IAOx N-oxide + oxidized [NADPH--hemoprotein reductase] (rxn53276)
Consumed in:
- L-Cysteine + IAOx N-oxide => H2O + S-(Indolylmethylthiohydroximoyl)-L-cysteine (rxn15764)
- GSH + IAOx N-oxide => H2O + (E)-1-(glutathione-S-yl)-2-(1H-indol-3-yl)acetohydroximate (rxn53277)